Curated chemical-gene interactions, Comparative Toxicogenomics Database
Organism: Homo sapiens

The compound results in increased expression of mRNA:
- CAT, HMOX1, NQO1, SOD2 (PMID 35395341)

The compound results in increased secretion of protein:
- IL1B, TNF (PMID 35395341)

Interactions in context:
- the compound results in decreased activity of and results in increased oxidation of PARK7 protein (PMID 36842454)

Effects on cell and tissue processes:
- the compound results in increased negative regulation of reactive oxygen species biosynthetic process, in Macrophages (PMID 35395341)
- the compound results in increased positive regulation of cell death, in Macrophages (PMID 35395341)

Compound: dithianone (MeSH C018529)
